2,2',4,4'-tetrahydroxybenzophenone
Mus musculus, Comparative Toxicogenomics Database, MeSH C035476

2,2',4,4'-tetrahydroxybenzophenone results in decreased expression of protein:
- Cyp11a1, Cyp17a1, Star (PMID 21726595)

2,2',4,4'-tetrahydroxybenzophenone results in decreased expression of mRNA:
- Cyp17a1, Star (PMID 21726595)

2,2',4,4'-tetrahydroxybenzophenone results in increased expression of mRNA:
- Hsd3b1 (PMID 21726595)

2,2',4,4'-tetrahydroxybenzophenone results in increased expression of protein:
- Hsd3b1 (PMID 21726595)

Interactions in context:
- 2,2',4,4'-tetrahydroxybenzophenone inhibits the reaction [8-Bromo Cyclic Adenosine Monophosphate results in increased expression of CYP11A1 mRNA] (PMID 21726595)
- 2,2',4,4'-tetrahydroxybenzophenone inhibits the reaction [8-Bromo Cyclic Adenosine Monophosphate results in increased expression of CYP11A1 protein] (PMID 21726595)
- 2,2',4,4'-tetrahydroxybenzophenone inhibits the reaction [Triiodothyronine promotes the reaction [8-Bromo Cyclic Adenosine Monophosphate results in increased expression of CYP11A1 mRNA]] (PMID 21726595)
- 2,2',4,4'-tetrahydroxybenzophenone inhibits the reaction [Triiodothyronine promotes the reaction [8-Bromo Cyclic Adenosine Monophosphate results in increased expression of CYP11A1 protein]] (PMID 21726595)
- THRA mutant form inhibits the reaction [2,2',4,4'-tetrahydroxybenzophenone inhibits the reaction [8-Bromo Cyclic Adenosine Monophosphate results in increased expression of CYP11A1 mRNA]] (PMID 21726595)
- 2,2',4,4'-tetrahydroxybenzophenone inhibits the reaction [8-Bromo Cyclic Adenosine Monophosphate results in increased expression of CYP17A1 mRNA] (PMID 21726595)
- 2,2',4,4'-tetrahydroxybenzophenone inhibits the reaction [8-Bromo Cyclic Adenosine Monophosphate results in increased expression of CYP17A1 protein] (PMID 21726595)
- 2,2',4,4'-tetrahydroxybenzophenone inhibits the reaction [Triiodothyronine promotes the reaction [8-Bromo Cyclic Adenosine Monophosphate results in increased expression of CYP17A1 mRNA]] (PMID 21726595)
- 2,2',4,4'-tetrahydroxybenzophenone inhibits the reaction [Triiodothyronine promotes the reaction [8-Bromo Cyclic Adenosine Monophosphate results in increased expression of CYP17A1 protein]] (PMID 21726595)
- THRA mutant form inhibits the reaction [2,2',4,4'-tetrahydroxybenzophenone inhibits the reaction [8-Bromo Cyclic Adenosine Monophosphate results in increased expression of CYP17A1 mRNA]] (PMID 21726595)
- 2,2',4,4'-tetrahydroxybenzophenone inhibits the reaction [Triiodothyronine inhibits the reaction [[NR4A1 co-treated with THRA] results in increased expression of HSD3B1 mRNA]] (PMID 21726595)
- 2,2',4,4'-tetrahydroxybenzophenone inhibits the reaction [Triiodothyronine promotes the reaction [[NR4A1 co-treated with THRA] results in increased expression of HSD3B1 mRNA]] (PMID 21726595)
- 2,2',4,4'-tetrahydroxybenzophenone promotes the reaction [8-Bromo Cyclic Adenosine Monophosphate results in increased expression of HSD3B1 mRNA] (PMID 21726595)
- 2,2',4,4'-tetrahydroxybenzophenone promotes the reaction [[NR4A1 co-treated with THRA] results in increased expression of HSD3B1 mRNA] (PMID 21726595)
- THRA mutant form inhibits the reaction [2,2',4,4'-tetrahydroxybenzophenone promotes the reaction [8-Bromo Cyclic Adenosine Monophosphate results in increased expression of HSD3B1 mRNA]] (PMID 21726595)
- 2,2',4,4'-tetrahydroxybenzophenone inhibits the reaction [Triiodothyronine inhibits the reaction [[NR4A1 co-treated with THRA] results in increased expression of STAR mRNA]] (PMID 21726595)
- 2,2',4,4'-tetrahydroxybenzophenone promotes the reaction [[NR4A1 co-treated with THRA] results in increased expression of STAR mRNA] (PMID 21726595)
- 2,2',4,4'-tetrahydroxybenzophenone promotes the reaction [8-Bromo Cyclic Adenosine Monophosphate results in increased expression of STAR mRNA] (PMID 21726595)
- THRA mutant form inhibits the reaction [2,2',4,4'-tetrahydroxybenzophenone promotes the reaction [8-Bromo Cyclic Adenosine Monophosphate results in increased expression of STAR mRNA]] (PMID 21726595)
- 2,2',4,4'-tetrahydroxybenzophenone inhibits the reaction [Triiodothyronine results in increased expression of THRA mRNA] (PMID 21726595)
